One subsystem of Flahaut2013 - Genome-scale metabolic model of L.lactis (MG1363) (BioModels MODEL1310300000), a genome-scale metabolic model of Lactococcus lactis: 3 reactions and 4 genes.

reaction | equation | compartment | EC | gene rule | PMID
3 deoxy D arabino heptulosonate 7 phosphate synthetase | D Erythrose 4 phosphate + H2O + Phosphoenolpyruvate -> 2 Dehydro 3 deoxy D arabino heptonate 7 phosphate + Phosphate | cytoplasm | - | llmg_0125 or llmg_1227 | -
3 dehydroquinate dehydratase | 3_Dehydroquinate <-> 3_Dehydroshikimate + H2O | cytoplasm | - | llmg_0782 | -
shikimate dehdrogenase | 3_Dehydroshikimate + H + Nicotinamide adenine dinucleotide phosphate reduced <-> NADP+ + Shikimate | cytoplasm | - | llmg_1939 | -

Genes: llmg_0125, llmg_1227, llmg_0782, llmg_1939

Subsystem: Tyrosine Tryptophan and Phenylalanine Metabolism